MNXR133547: 11beta-hydroxysteroid dehydrogenase

Reaction: H(+) (MNXM1) + 7-oxocholesterol (MNXM735295) + NADPH (MNXM738702) = 7alpha-hydroxycholesterol (MNXM39189) + NADP(+) (MNXM5)
Mass and charge balanced.
EC numbers: 1.1.1.146 (11beta-hydroxysteroid dehydrogenase)

The same reaction in each source database:
- Rhea 68740: 7-oxocholesterol + NADPH + H(+) = 7alpha-hydroxycholesterol + NADP(+)
- SABIO-RK 7918: NADP+ + 7alpha-Hydroxycholesterol = H+ + NADPH + 7-Ketocholesterol
